Automatic matches of the figure's words to Homo sapiens gene names (unchecked): TSC1, TSC2, RHEB, RRAGA, SLC38A9, MTOR, RPTOR

Caption: A. In the absence of amino acids and growth factors, mTORC1 is inactive. This is controlled by two separate signaling pathways. First, in the absence of amino acids GATOR1 is an active GAP towards RagA, causing it to become GDP bound. In this state, mTORC1 does not localize to the lysosomal surface. Secondly, in the absence of insulin or growth factors, TSC is an active GAP towards Rheb and stimulates it to be GDP bound. B. In the presence of amino acids and growth factors, mTORC1 is active. Amino acids within the lysosome signal through SLC38A9 to activate the amino acid sensing branch. Ragulator is active, causing RagA to be GTP bound. This binding state is reinforced by the fact that GATOR1 in inactive in the presence of amino acids, as GATOR2 inhibits it. The Rag heterodimer in this nucleotide conformation state recruits mTORC1 to the lysosomal surface. In addition, the presence of insulin or growth factors activates a pathway that inhibits TSC, leaving Rheb GTP bound. In this state, Rheb activates mTORC1 when it translocates to the lysosomal surface.
Paper: Nutrient Sensing Mechanisms Across Evolution. Lynne Chantranupong, et al. Cell. ;161(1):67-83. PMC4384161, F3
Pathway figure: Nutrient Sensing Mechanisms Across Evolution
